EC 1.1.3.17: choline oxidase (BRENDA) (part 3 of 4)
kcat (1/s) in Arthrobacter globiformis: 0.2 Betaine aldehyde mutant S101V, pH 10, 25°C [Gadda 2017]; 0.7 Betaine aldehyde mutant S101C, pH 10, 25°C [Gadda 2017]; 21 Betaine aldehyde mutant S101T, pH 10, 25°C [Gadda 2017]; 42 Betaine aldehyde mutant S101A, pH 10, 25°C [Gadda 2017]; 133 Betaine aldehyde wild-type, pH 10, 25°C [Gadda 2017]
kcat/KM (1/mM/s) in Arthrobacter globiformis: 0.38 Betaine aldehyde mutant S101V, pH 10, 25°C [Gadda 2017]; 6.1 Betaine aldehyde mutant S101C, pH 10, 25°C [Gadda 2017]; 32 O2 mutant S101V, pH 10, 25°C [Gadda 2017]; 43 O2 mutant S101T, pH 10, 25°C [Gadda 2017]; 48 O2 mutant S101C, pH 10, 25°C [Gadda 2017]; 53 O2 wild-type, pH 10, 25°C [Gadda 2017]; 99 Betaine aldehyde mutant S101T, pH 10, 25°C [Gadda 2017]; 203 O2 mutant S101A, pH 10, 25°C [Gadda 2017]

Protein in Alcaligenes sp.: studied in [Ohta-Fukuyama 1980, Mori 1981, Ohta 1983, Doretti 1999, Guerrieri 2001, Tavakoli 2005, Tavakoli 2006, Hekmat 2008a, Hekmat 2008b, He 2010, Sanz-Vicente 2017, Keighron 2014, Sigolaeva 2014]; P16101 [Campanella 2007, Lopez 2007, Kudo 2008, Magar 2017, BRENDA reference 762965, Nikzad 2018]
Reaction and mechanism in Alcaligenes sp.: choline + O2 = betaine aldehyde + H2O2 (the catalytic reaction involves an active site His residue and a Ser residue in proximity to the active site) [Tavakoli 2006]
Natural substrates and products in Alcaligenes sp.: betaine aldehyde + O2 + H2O -> betaine + H2O2 [Ohta-Fukuyama 1980, Ohta 1983, Keighron 2014, Sigolaeva 2014]; choline + O2 -> betaine aldehyde + H2O2 [Ohta-Fukuyama 1980, Mori 1981, Ohta 1983, Campanella 2007, Lopez 2007, Kudo 2008, Keighron 2014, Sigolaeva 2014]; choline + 2 O2 + H2O -> betaine + 2 H2O2 [Sanz-Vicente 2017]; glycine betaine + H2O2 -> betaine aldehyde + O2 + H2O [Sanz-Vicente 2017]
Substrates and products in Alcaligenes sp.: choline + O2 -> betaine aldehyde + H2O2 (choline oxidase as part of a bienzymatic organic phase enzyme electrode analyzed) [Campanella 2007]; choline + O2 -> betaine aldehyde + H2O2 (choline detection by mono- and bienzyme biosensors) [Lopez 2007]; choline + O2 -> betaine aldehyde + H2O2 (enzyme-based gas sensor, responses and calibration properties of the sensor for both of liquid and gaseous phases, various choline concentrations) [Kudo 2008]; choline + O2 -> betaine aldehyde + H2O2 [Hekmat 2008a, He 2010]
Cofactors in Alcaligenes sp.: FAD (dependent on, enzyme bound) [Tavakoli 2005]; FAD [He 2010]
Inhibitors (-) in Alcaligenes sp.: ethylparathion (uncompetitive versus choline, inhibition and subsequent inactivation of the enzyme, active site specific) [Tavakoli 2005]; inhibition kinetics [Tavakoli 2005, Tavakoli 2006]; paraoxon (uncompetitive versus choline, inhibition and subsequent inactivation of the enzyme, active site specific) [Tavakoli 2005]; diethyldicarbonate (competitive inhibition, 10% inhibition) [Tavakoli 2006]; PMSF (uncompetitive inhibition, 50% inhibition) [Tavakoli 2006]; Nicotine (ability of nicotine to inhibit catalytic activity of choline oxidase used for biosensorial detection of) [Lopez 2007]
KM in Alcaligenes sp.: 0.87 mM for choline [Ohta-Fukuyama 1980]; 6.2 mM for Betaine aldehyde [Ohta-Fukuyama 1980]; similar level of catalytic activity than free enzyme in solution [Lopez 2007]; 1.7-1.8 mM for choline (enzyme immobilized in polyethylenimine-coated silica-monolith, apparent value, pH and temperature not specified in the publication) [He 2010]; 2.1 mM for choline (free enzyme, apparent value, pH and temperature not specified in the publication) [He 2010]
kcat in Alcaligenes sp.: 2.83 s-1 for choline (enzyme immobilized in polyethylenimine-coated silica-monolith, apparent value, pH and temperature not specified in the publication) [He 2010]; 3 s-1 for choline (free enzyme, apparent value, pH and temperature not specified in the publication) [He 2010]
Specific activity in Alcaligenes sp.: inhibition bienzymatic (butyrylcholinesterase and choline oxidase) organic phase enzyme electrode analyzed, comparison to a tyrosinase inhibition organic phase enzyme electrode operating in water-saturated chloroform medium, analytical data for measurements of organophosphorus pesticides [Campanella 2007]; biosensor using choline oxidase entrapped within polyacrylamide microparticles, microgel analysis by Scanning electron microscopy, Galai-Cis particle analyzer, X-ray diffraction and differential scanning calorimetry, influence of the polymer cross-linking content, potential, pH and temperature the biosensor response investigated, design of a bienzyme biosensor by including acetylcholinesterase [Lopez 2007]; sensor consisting of Clark-type dissolved oxygen electrode and choline oxidase immobilized membrane, choline concentration measured by the oxygen consumption induced by an enzyme reaction of choline oxidase, calibration curves for choline in the liquid and gas phases, response time for choline vapour 15% slower than that of biosensor for choline solution [Kudo 2008]
Source tissue in Alcaligenes sp.: commercial preparation [Campanella 2007, Lopez 2007, Kudo 2008, Magar 2017, BRENDA reference 762965, Nikzad 2018]
Subunits in Alcaligenes sp.: dimer [Hekmat 2008a]; x * 66000, SDS-PAGE [Keighron 2014]
Molecular weight in Alcaligenes sp.: 66000 Da (SDS-PAGE) [Ohta-Fukuyama 1980]; 72000 Da (gel filtration) [Ohta-Fukuyama 1980]; 120000 Da (dimer, SDS-PAGE) [Hekmat 2008a]; 72000 Da [He 2010]; 66000 Da (x * 66000, SDS-PAGE) [Keighron 2014]
pH optimum in Alcaligenes sp.: 8 (assay at) [Tavakoli 2006]; 9 (optimum for choline detection, biosensor response examined in 0.1 M phosphate/acetate/TRIS buffer from pH 4.0 to 10.0 at 25°C) [Lopez 2007]; 8 (choline determination in the liquid phase at) [Kudo 2008]
pH range in Alcaligenes sp.: 7.5-10 (biosensor retains 60% of its maximum response) [Lopez 2007]
Temperature optimum in Alcaligenes sp.: 25 °C (oxygen saturation, 8.0 mM of choline, 0.1 M Tris-phosphate buffer, pH 9) [Lopez 2007]
Temperature range in Alcaligenes sp.: 18-30 °C (similar to that of the free enzyme ranging between 25°C and 35°C) [Lopez 2007]; 5-9 °C (the enzyme is irreversibly inactivated in acidic media at pH of less than 4.0) [Sigolaeva 2014]
pI in Alcaligenes sp.: 4.1 (isoelectric focusing) [Keighron 2014]
pH stability in Alcaligenes sp.: more rapid inactivation at alkaline than at acidic pH at both 27°C and 37°C. pH-dependent secondary structure changes are analysed [Hekmat 2008a]; 3-6 (inactivation takes place at both 27°C and 37°C) [Hekmat 2008a]; 6-9 (inactivation takes place at both 27°C and 37°C) [Hekmat 2008a]; 7-8.5 (no significant inactivation at both 27°C and 37°C) [Hekmat 2008a]; at higher pH a transition from alpha-helix to beta-structure occurs while at lower pH the content of alpha-helix structure increases (circular dichroism). Enzyme is more instable at higher pH (melting temperature decreases). At high alkaline pH values the enzyme reveals more accessible hydrophobic patches relative to acidic pH (fluorescence measurement) [Hekmat 2008b]
Application in Alcaligenes sp.: analysis (two-enzyme sensor for determination of choline esters prepared by covalent co-immobilization of choline oxidase and butyrylcholinesterase) [Doretti 1999]; analysis (investigation of an acetylcholinesterase/choline oxidase-based amperometric biosensor as a liqid chromatography detector for acetylcholine determination in brain tissue) [Guerrieri 2001]; biotechnology (development of inhibition biosensors for pesticide determination, butyrylcholinesterase/choline oxidase enzyme electrode and tyrosine electrode compared) [Campanella 2007]; biotechnology (development and applications of biosensors) [Lopez 2007]; biotechnology (development and application of enzyme-based gas sensor) [Kudo 2008]; analysis (determination of lead ions by inhibition of choline oxidase enzyme using an amperometric choline biosensor. Choline oxidase is immobilized on a glassy carbon electrode modified with multiwalled carbon nanotubes through cross-linking with glutaraldehyde. In the presence of choline oxidase, choline is enzymatically oxidized into betaine at -0.3 V versus Ag/AgCl reference electrode, lead ion inhibition of enzyme activity causing a decrease in the choline oxidation current. Under the best conditions for measurement of the lowest concentrations of lead ions, the choline oxidase/multiwalled carbon nanotubes/glassy carbon electrode gives a linear response from 0.1 to 1.0 nM Pb2+ and a detection limit of 0.04 nM) [Magar 2017]; analysis (development of a metal composite material based on zirconium dioxide decorated gold nanoparticles (ZrO2 at AuNPs), copper (I) oxide at manganese (IV) oxide (Cu2O at MnO2) and immobilized choline oxidase (ChOx) onto a glassy carbon electrode (GCE) (ChOx/Cu2O at MnO2-ZrO2 at AuNPs/GCE) for enhancing the electro-catalytic property, sensitivity and stability of the amperometric choline biosensor. The ChOx/Cu2O at MnO2-ZrO2 at AuNPs/GCE displays a good electrocatalytic response to the oxidation of the byproduct H2O2 from the choline catalyzed reaction. The modified electrode also provides a wide linear range of choline concentration from 0.5 to 1000.0 microM with good sensitivity and low detection limit (0.3 microM). The apparent Michaelis-Menten constant is 0.08 mM with Imax of 0.67 microA. The choline biosensor presents high repeatability, good reproducibility, long time of use and good selectivity without interfering effects from possible electroactive species such as ascorbic acid, aspirin, amoxicillin, caffeine, dopamine, glucose, sucrose and uric acid) [BRENDA reference 762965]
Application in Alcaligenes sp.: analysis facile and sensitive colorimetric biosensor based on DNAzyme-choline oxidase coupling used for the determination of choline. In this method, choline oxidase produces H2O2 and betaine in the presence of choline and oxygen, then, the DNAzyme converts colorless ABTS into green ABTS+ radicals. The linear range and the limit of detection of this biosensor are 0.1-25 microM and 22 nM. Choline measurement using this biosensor shows satisfactory selectivity and repeatability. Its recovery is 96.95-107.73% in biological samples [Nikzad 2018]
Names used in Alcaligenes sp.: ChOx [Tavakoli 2005, Hekmat 2008a, Sanz-Vicente 2017]; ChOx protein [Lopez 2007]; choline oxidase [Hekmat 2008a, Hekmat 2008b]; CHO [He 2010, Keighron 2014, Sigolaeva 2014]

Protein in Fusarium oxysporum: studied in [Enokibara 2012]
Natural substrates and products in Fusarium oxysporum: betaine aldehyde + O2 + H2O -> betaine + H2O2 (half-reaction) [Enokibara 2012]; choline + 2 O2 + H2O -> betaine + 2 H2O2 [Enokibara 2012]; choline + O2 -> betaine aldehyde + H2O2 (half-reaction) [Enokibara 2012]; the enzyme shows activity with trimethylamino alcohols and dimethylamino alcohols, but the Km increases with the number of methyl groups on the ammonium head group. N-replaced choline analogues as substrates lead to decreased maximum reaction velocities. The enzyme from Fusarium oxysporum shows a high affinity for choline and betaine aldehyde [Enokibara 2012]
Substrates and products in Fusarium oxysporum: 2-methylaminoethanol + 2 O2 + H2O -> ? + 2 H2O2 [Enokibara 2012]; 3-(dimethylamino)propan-1-ol + 2 O2 + H2O -> ? + 2 H2O2 [Enokibara 2012]; 3-trimethylamino-1-propanol + 2 O2 + H2O -> 3-trimethylaminopropanoate + 2 H2O2 [Enokibara 2012]; 4-trimethylamino-1-butanol + 2 O2 + H2O -> 4-trimethylaminobutanoate + 2 H2O2 [Enokibara 2012]; diethylamino ethanol + 2 O2 + H2O2 -> ? + 2 H2O2 [Enokibara 2012]; diethylaminoethanol + 2 O2 + H2O -> ? + 2 H2O2 [Enokibara 2012]; dimethylaminoethanol + 2 O2 + H2O -> ? + 2 H2O2 [Enokibara 2012]; no activity with betaine, monoethanolamine, triethanolamine, dimethylamino-1-butanol, N,N-dimethylglycine methylester, beta-methylcholine, L-carnitine, propanol, ethanol, and methanol [Enokibara 2012]
Inhibitors (-) in Fusarium oxysporum: 4-chloromercuribenzoate (75% inhibition at 1 mM) [Enokibara 2012]; Cu2+ (29% inhibition at 1 mM) [Enokibara 2012]; Hg2+ (94% inhibition at 1 mM) [Enokibara 2012]; iodoacetic acid (10% inhibition at 1 mM) [Enokibara 2012]; Mn2+ (7% inhibition at 1 mM) [Enokibara 2012]; no inhibition at 1 mM by Fe2+, Fe3+, Ba2+, Ca2+, and Mg2+, and by EDTA, o-phenanthroline, 2,2-diphenyl, and Tiron [Enokibara 2012]; Quinine (20% inhibition at 1 mM) [Enokibara 2012]; Zn2+ (10% inhibition at 1 mM) [Enokibara 2012]
KM in Fusarium oxysporum: 0.28 mM for choline (pH 9.5, 25°C) [Enokibara 2012]; 0.39 mM for Betaine aldehyde (pH 9.5, 25°C) [Enokibara 2012]
Specific activity in Fusarium oxysporum: 32.1 µmol/min/mg (purified enzyme, pH 10.0, 25°C) [Enokibara 2012]
Source tissue in Fusarium oxysporum: strain V2 shows better growth at pH 8.0 than pH 10.2, maximum enzyme activity after 4-5 days [Enokibara 2012]
Subunits in Fusarium oxysporum: homodimer (2 * 64000, SDS-PAGE) [Enokibara 2012]
Molecular weight in Fusarium oxysporum: 64000 Da (2 * 64000, SDS-PAGE) [Enokibara 2012]; 128000 Da (gel filtration) [Enokibara 2012]
pH optimum in Fusarium oxysporum: 9.5 (assay at) [Enokibara 2012]
pH range in Fusarium oxysporum: 9-10 [Enokibara 2012]
Temperature optimum in Fusarium oxysporum: 35-40 °C [Enokibara 2012]
pH stability in Fusarium oxysporum: 8-10.2 (purified enzyme, 30°C, 10 min, stable at) [Enokibara 2012]
Purification in Fusarium oxysporum: native enzyme 41fold by ammonium sulfate fractionation, gel filtation, anion exchange and hydroxyapatite chromatgraphy, and again gel filtration [Enokibara 2012]
Names used in Fusarium oxysporum: alkaliphilic choline oxidase [Enokibara 2012]

Protein in Glutamicibacter nicotianae: gene codA [Ribitsch 2010]; A0A4Y3W1Z2 [Li 2020]
Natural substrates and products in Glutamicibacter nicotianae: choline + 2 O2 + H2O2 -> betaine + 2 H2O2 [Ribitsch 2010]
Substrates and products in Glutamicibacter nicotianae: Phe351 is positioned right in the active site of An_CodA and very likely interacts with the bound substrate [Ribitsch 2010]; tris-(2-hydroxyethyl)-methylammonium methylsulfate + 2 O2 + H2O2 -> ? + 2 H2O2 [Ribitsch 2010]
Cofactors in Glutamicibacter nicotianae: FAD (Ala21 is part of an alpha-helix which interacts with the diphosphate moiety of the flavin cofactor and might influence the activity and specificity of the enzyme) [Ribitsch 2010]
Function in Glutamicibacter nicotianae: evolution (choline oxidases belong to the superfamily of glucose-methanol-choline (GMC) oxidoreductases. The three-dimensional structures of the GMC members are highly conserved while their primary sequences can strongly differ according to their different substrate specificities) [Ribitsch 2010]; enzyme structure modeling, overview [Ribitsch 2010]
Variants in Glutamicibacter nicotianae: A21V (site-directed mutagenesis in the FAD binding site) [Ribitsch 2010]; A21V/G62D (site-directed mutagenesis, the mutant shows 1.93fold increased activity with tris-(2-hydroxyethyl)-methylammonium methylsulfate and slightly reduced activity with choline compared to the wild-type enzyme) [Ribitsch 2010]; A21V/G62D/I69V (site-directed mutagenesis, the mutant shows 1.68fold increased activity with tris-(2-hydroxyethyl)-methylammonium methylsulfate compared to the wild-type enzyme) [Ribitsch 2010]; A21V/G62D/I69V/S348L (site-directed mutagenesis, the mutant shows 3.45fold increased activity with tris-(2-hydroxyethyl)-methylammonium methylsulfate and highly reduced activity with choline compared to the wild-type enzyme) [Ribitsch 2010]; A21V/G62D/S348C (site-directed mutagenesis, the mutant shows 5.18fold increased activity with tris-(2-hydroxyethyl)-methylammonium methylsulfate and reduced activity with choline compared to the wild-type enzyme) [Ribitsch 2010]; A21V/G62D/S348L (site-directed mutagenesis, the mutant shows 3.72fold increased activity with tris-(2-hydroxyethyl)-methylammonium methylsulfate and highly reduced activity with choline compared to the wild-type enzyme) [Ribitsch 2010]; A21V/G62D/S348L/V349L (site-directed mutagenesis, the mutant shows 5.75fold increased activity with tris-(2-hydroxyethyl)-methylammonium methylsulfate and highly reduced activity with choline compared to the wild-type enzyme) [Ribitsch 2010]; A21V/K394R (site-directed mutagenesis, the mutant shows 85% activity with tris-(2-hydroxyethyl)-methylammonium methylsulfate compared to the wild-type enzyme) [Ribitsch 2010]; F351Y (site-directed mutagenesis in the substrate binding site, the mutant shows reduced activity with choline compared to the wild-type enzyme) [Ribitsch 2010]; G62D (site-directed mutagenesis in the FAD binding site, the mutant shows 2fold increased activity with tris-(2-hydroxyethyl)-methylammonium methylsulfate and reduced activity with choline compared to the wild-type enzyme) [Ribitsch 2010]; G62D/F351Y (site-directed mutagenesis, the mutant shows 2.14fold increased activity with tris-(2-hydroxyethyl)-methylammonium methylsulfate compared to the wild-type enzyme) [Ribitsch 2010]; G62D/R249H/F351Y (site-directed mutagenesis, the mutant shows 2.7fold increased activity with tris-(2-hydroxyethyl)-methylammonium methylsulfate and reduced activity with choline compared to the wild-type enzyme) [Ribitsch 2010]; I69V (site-directed mutagenesis in the FAD binding site, the mutant shows93% activity with tris-(2-hydroxyethyl)-methylammonium methylsulfate compared to the wild-type enzyme) [Ribitsch 2010]
Variants in Glutamicibacter nicotianae: P393Q/S530G (site-directed mutagenesis, the mutant shows 1.5fold increased activity with choline compared to the wild-type enzyme) [Ribitsch 2010]; S348L (site-directed mutagenesis in the substrate binding site) [Ribitsch 2010]; T116I/K128M (site-directed mutagenesis, the mutant shows unaltered activity with choline compared to the wild-type enzyme) [Ribitsch 2010]; T116I/K128M/P393Q/S530G (site-directed mutagenesis, the mutant shows 2.32fold increased activity with choline compared to the wild-type enzyme) [Ribitsch 2010]; V349L (site-directed mutagenesis in the substrate binding site) [Ribitsch 2010]
pH optimum in Glutamicibacter nicotianae: 9 (assay at) [Ribitsch 2010]
Temperature optimum in Glutamicibacter nicotianae: 37 °C (assay at) [Ribitsch 2010]
Cloning in Glutamicibacter nicotianae: gene codA, expression of Strep-tagged wild-type and mutant enzymes in Escherichia coli strain BL21-Gold [Ribitsch 2010]
Application in Glutamicibacter nicotianae: synthesis (a bienzymatic cascade for selective sulfoxidation uses an evolved recombinant peroxygenase from Agrocybe aegeritra which catalyzes the enantioselective sulfoxidation of thioanisole whereas the choline oxidase from Arthrobacter nicotianae provides the H2O2 necessary via reductive activation of ambient oxygen. The reactions are performed in choline chloride-based deep eutectic solvents serving as cosolvent and stoichiometric reductant at the same time. Product concentrations of up to 15 mM enantiopure sulfoxide and turnover numbers of 150,000 and 2100 for the peroxygenase and oxidase, respectively have been achieved) [Li 2020]
Names used in Glutamicibacter nicotianae: An_CodA [Ribitsch 2010]; ANI01nite_22550 [Li 2020]

Protein in Cylindrocarpon didymum: M-1 [Tani 1977, Yamada 1979, Mori 1981, Pocard 1997]
Natural substrates and products in Cylindrocarpon didymum: choline + O2 -> betaine aldehyde + H2O2 [Tani 1977, Yamada 1979, Mori 1981, Pocard 1997]; betaine aldehyde + O2 + H2O -> betaine + H2O2 [Yamada 1979]
Substrates and products in Cylindrocarpon didymum: monoethanolamine + O2 -> aminoacetaldehyde + H2O2 [Yamada 1979]; N,N-dimethylaminoethanol + O2 -> (dimethylamino)acetaldehyde + H2O2 [Yamada 1979]; triethanolamine + O2 -> ? [Yamada 1979]
Inhibitors (-) in Cylindrocarpon didymum: Ag+ [Yamada 1979]; AgNO3 [Yamada 1979]; Cu2+ [Yamada 1979]; Hg2+ [Yamada 1979]; HgCl2 [Yamada 1979]; p-chloromercuribenzoate [Yamada 1979]; Zn2+ [Yamada 1979]
KM in Cylindrocarpon didymum: 1.3 mM for choline [Yamada 1979]; 5.8 mM for Betaine aldehyde [Yamada 1979]; 14 mM for N,N-Dimethylaminoethanol [Yamada 1979]
Specific activity in Cylindrocarpon didymum: 7.57 µmol/min/mg [Tani 1977]
Subunits in Cylindrocarpon didymum: dimer (2 * 64000, SDS-PAGE) [Yamada 1979]
Molecular weight in Cylindrocarpon didymum: 64000 Da (2 * 64000, SDS-PAGE) [Yamada 1979]; 120000 Da (gel filtration) [Yamada 1979]; 145000 Da (sedimentation velocity method of Svedberg and Pederson) [Yamada 1979]
pH optimum in Cylindrocarpon didymum: 9 [Yamada 1979]
Temperature optimum in Cylindrocarpon didymum: 40 °C [Yamada 1979]
pH stability in Cylindrocarpon didymum: 7-9 (50% initial activity is lost at 40°C at pH 6.0 and 9.5) [Yamada 1979]
Thermal stability in Cylindrocarpon didymum: 40-45 °C (incubated for 10 min at pH 8.5 and 40°C 20% initial activity is lost, 96% at 45°C, only 10% initial activity is lost at 45°C in presence of 10% glycerol) [Yamada 1979]

Protein in Arthrobacter pascens: studied in [Pocard 1997, Heinze 2008]; gene COX [Su 2006]
Reaction and mechanism in Arthrobacter pascens: choline + O2 = betaine aldehyde + H2O2 (the enzyme catalyzes the oxidation of choline to glycine betaine via the intermediate betaine aldehyde) [Su 2006]
Natural substrates and products in Arthrobacter pascens: choline + O2 -> betaine aldehyde + H2O2 [Su 2006]
Specific activity in Arthrobacter pascens: activity measurement in a coupled assay with NAD+-dependent betaine aldehyde dehydrogenase, BADH [Su 2006]
Variants in Arthrobacter pascens: evaluation of the stress-inducible production of Arthrobacter pascens choline oxidase in transgenic rice as a strategy for producing the stress-protectant glycine betaine, stress induction by 150 mM NaCl, biomass production in wild-type and transgenic plants [Su 2006]
pH optimum in Arthrobacter pascens: 8 (assay at) [Su 2006]
Temperature optimum in Arthrobacter pascens: 22 °C (assay at) [Su 2006]
Cloning in Arthrobacter pascens: choline oxidase from Arthrobacter pascens facilitates adaptation to osmotic stress in Escherichia coli [Pocard 1997]; overexpression of the enzyme, fused to a chloroplast-transit peptide from Pisum sativum, in transgenic Oryza sativa plants using the Agrobacterium tumefaciens transfection system [Su 2006]; heterologous expression in Escherichia coli DH5 alpha and BL21(DE3), respectively. Systematic exchange of individual segments of the Arthrobacter pascens gene with segments from a choline oxidase-encoding gene from Arthrobacter globiformis yielding a functional chimeric enzyme [Heinze 2008]
Purification in Arthrobacter pascens: recombinant enzyme partially from stressed and non-stressed transgenic rice plant leaves by ammonium sulfate fractionation and desalting gel filtration [Su 2006]
Renaturation in Arthrobacter pascens: Systematic exchange of individual segments of the Arthrobacter pascens gene with segments from a choline oxidase-encoding gene from Arthrobacter globiformis yielding a functional chimeric enzyme when produced in Escherichia coli [Heinze 2008]
Names used in Arthrobacter pascens: COX [Su 2006]; APChO-syn [Heinze 2008]; choline oxidase [Heinze 2008]

Protein in Rattus norvegicus: rat [Hatefi 1976]; studied in [Santos 2015]
Natural substrates and products in Rattus norvegicus: choline + O2 -> betaine aldehyde + H2O2 [Hatefi 1976, Santos 2015]; betaine aldehyde + O2 + H2O -> betaine + H2O2 [Santos 2015]
Activators (+) in Rattus norvegicus: NAD+ (stimulation of choline oxidation) [Hatefi 1976]
Inhibitors (-) in Rattus norvegicus: 2-chloro-N-(2-chloroethyl)-N-methylethanamine (nitrogen mustard, strong competitive inhibitor) [Hatefi 1976]; Amytal [Hatefi 1976]; Betaine aldehyde [Hatefi 1976]; rotenone [Hatefi 1976]
Ki in Rattus norvegicus: 2 mM for Betaine aldehyde (oxidation of choline is competitively inhibited) [Hatefi 1976]
KM in Rattus norvegicus: 7 mM for choline (at 38°C and pH 7.6) [Hatefi 1976]
Localisation in Rattus norvegicus: mitochondrion (membrane-bound) [Hatefi 1976]
Source tissue in Rattus norvegicus: liver [Hatefi 1976]; brain [Santos 2015]
Names used in Rattus norvegicus: ChOx [Santos 2015]

Protein in Solanum tuberosum: cv. Superior, wild-type and transgenic plants expressing bacterial choline oxidase (codA) gene of Arthrobacter globiformis [Ahmad 2008]
Natural substrates and products in Solanum tuberosum: choline + O2 -> betaine aldehyde + H2O2 [Ahmad 2008]
Substrates and products in Solanum tuberosum: choline + O2 -> betaine aldehyde + H2O2 (oxidation of choline to glycine betaine via the intermediate betaine aldehyde, glycine betaine production in chloroplasts of transgenic plants, stress-induced expression analysis) [Ahmad 2008]
Specific activity in Solanum tuberosum: transgenic plants under the control of the stress-inducible SWPA2 promoter generated, RT-PCR analysis under stress-inducing conditions, glycine betaine accumulation, oxidative stress tolerance, salt stress tolerance and drought stress tolerance of transgenic plants [Ahmad 2008]
Localisation in Solanum tuberosum: chloroplast (glycine betaine production in transgenic plants) [Ahmad 2008]
Source tissue in Solanum tuberosum: leaf (transgenic and wild-type) [Ahmad 2008]
Cloning in Solanum tuberosum: expressed in Escherichia coli, plant expression vector pGAH/codA,codA gene and nos terminator fragments excised from pGAH/codA, ligated to stress-inducible SWPA2 promoter, fused into pCAMBIA3300 binary vector, resulting pScodA transformed into Solanum tuberosum by using Agrobacterium tumefaciens strain AGL0 [Ahmad 2008]

References:
[Hatefi 1976] Hatefi, Y.; Stiggall, D.L. Metal-containing flavoprotein dehydrogenases (1976), The Enzymes, 3rd Ed. (Boyer, P. D. , ed. ), 13, 175-297.
[Tani 1977] Tani, Y.; Mori, N.; Ogata, K. A new fungal enzyme, choline oxidase (1977), Agric. Biol. Chem., 41, 1101-1102.
[Yamada 1979] Yamada, H.; Mori, N.; Tani, Y. Properties of choline oxidase of cylindrocarpon didymum M-1 (1979), Agric. Biol. Chem., 43, 2173-2177.
[Ohta-Fukuyama 1980] Ohta-Fukuyama, M.; Miyake, Y.; Emi, S.; Yamano, T. Identification and properties of the prosthetic group of choline oxidase from Alcaligenes sp. (1980), J. Biochem., 88, 197-203.
[Mori 1981] Mori, N.; Tani, Y.; Yamada, H.; Hayashi, R. Covalently bound flavin as prosthetic group of choline oxidase (1981), Agric. Biol. Chem., 45, 539-540.
[Ohta 1983] Ohta, M.; Miura, R.; Yamano, T.; Miyake, Y. Spectroscopic studies on the photoreaction of choline oxidase, a flavoprotein, with covalently bound flavin (1983), J. Biochem., 94, 879-892.
[Pocard 1997] Pocard, J.A.; Vincent, N.; Boncompagni, E.; Tombras Smith, L.; Poggi, M.C.; Le Rudulier, D. Molecular characterization of the bet genes encoding glycine betaine synthesis in Sinorhizobium meliloti 102F34 (1997), Microbiology, 143, 1369-1379.
[Doretti 1999] Doretti, L.; Ferrara, D.; Lora, S.; Palma, G. Amperometric biosensor involving covalent immobilization of choline oxidase and butyrylcholinesterase on a methacrylate-vinylene carbonate co-polymer (1999), Biotechnol. Appl. Biochem., 29, 67-72.
[Guerrieri 2001] Guerrieri, A.; Palmisano, F. An acetylcholinesterase/choline oxidase-based amperometric biosensor as a liquid chromatography detector for acetylcholine and choline determination in brain tissue homogenates (2001), Anal. Chem., 73, 2875-2882.
[Tavakoli 2005] Tavakoli, H.; Ghourchian, H.; Moosavi-Movahedi, A.A.; Chilaka, F.C. Effects of paraoxon and ethylparathion on choline oxidase from Alcaligenes species: inhibition and denaturation (2005), Int. J. Biol. Macromol., 36, 318-323.
[Su 2006] Su, J.; Hirji, R.; Zhang, L.; He, C.; Selvaraj, G.; Wu, R. Evaluation of the stress-inducible production of choline oxidase in transgenic rice as a strategy for producing the stress-protectant glycine betaine (2006), J. Exp. Bot., 57, 1129-1135.
[Tavakoli 2006] Tavakoli, H.; Ghourchian, H.; Moosavi-Movahedi, A.A.; Saboury, A.A. Histidine and serine roles in catalytic activity of choline oxidase from Alcaligenes species studied by chemical modifications (2006), Process Biochem., 41, 477-482.
[Campanella 2007] Campanella, L.; Lelo, D.; Martini, E.; Tomassetti, M. Organophosphorus and carbamate pesticide analysis using an inhibition tyrosinase organic phase enzyme sensor; comparison by butyrylcholinesterase+choline oxidase opee and application to natural waters (2007), Anal. Chim. Acta, 587, 22-32.
[Lopez 2007] Lopez, M.S.; Perez, J.P.; Lopez-Cabarcos, E.; Lopez-Ruiz, B. Amperometric biosensors based on choline oxidase entrapped in polyacrylamide microgels (2007), Electroanalysis, 19, 370-378.
[Kudo 2008] Kudo, H.; Goto, T.; Saito, T.; Saito, H.; Otsuka, K.; Mitsubayashi, K. Biochemical sniffer with choline oxidase for measurement of choline vapour (2008), Microchim. Acta, 160, 421-426.
[Ahmad 2008] Ahmad, R.; Kim, M.D.; Back, K.H.; Kim, H.S.; Lee, H.S.; Kwon, S.Y.; Murata, N.; Chung, W.I.; Kwak, S.S. Stress-induced expression of choline oxidase in potato plant chloroplasts confers enhanced tolerance to oxidative, salt, and drought stresses (2008), Plant Cell Rep., 27, 687-698.
[Hekmat 2008a] Hekmat, A.; Saboury, A.A.; Moosavi-Movahedi, A.A.; Ghourchian, H.; Ahmad, F. Effects of pH on the activity and structure of choline oxidase from Alcaligenes species (2008), Acta Biochim. Pol., 55, 549-557.
[Heinze 2008] Heinze, B.; Hoven, N.; OConnell, T.; Maurer, K.H.; Bartsch, S.; Bornscheuer, U.T. Recovery of choline oxidase activity by in vitro recombination of individual segments (2008), Appl. Microbiol. Biotechnol., 81, 275-282.
[Hekmat 2008b] Hekmat, A.; Saboury, A.; Divsalar, A.; Khanmohammadi, M. Conformational and structural changes of choline oxidase from Alcaligenes species by changing pH values (2008), Bull. Korean Chem. Soc., 29, 1510-1518.
[He 2010] He, P.; Greenway, G.; Haswell, S. Development of enzyme immobilized monolith micro-reactors integrated with microfluidic electrochemical cell for the evaluation of enzyme kinetics (2010), Microfluid Nanofluidics, 8, 565-573.
[Ribitsch 2010] Ribitsch, D.; Winkler, S.; Gruber, K.; Karl, W.; Wehrschuetz-Sigl, E.; Eiteljoerg, I.; Schratl, P.; Remler, P.; Stehr, R.; Bessler, C.; Mussmann, N.; Sauter, K.; Maurer, K.H.; Schwab, H. Engineering of choline oxidase from Arthrobacter nicotianae for potential use as biological bleach in detergents (2010), Appl. Microbiol. Biotechnol., 87, 1743-1752.
[Enokibara 2012] Enokibara, S. Purification and characterization of an alkaliphilic choline oxidase of Fusarium oxysporum (2012), Biosci. Biotechnol. Biochem., 76, 2219-2224.
[Sanz-Vicente 2017] Sanz-Vicente, I.; Dominguez, A.; Ferrandez, C.; Galban, J. Enzymatic methods for choline-containing water soluble phospholipids based on fluorescence of choline oxidase: Application to lyso-PAF (2017), Anal. Biochem., 519, 30-37.
[Santos 2015] Santos, R.M.; Laranjinha, J.; Barbosa, R.M.; Sirota, A. Simultaneous measurement of cholinergic tone and neuronal network dynamics in vivo in the rat brain using a novel choline oxidase based electrochemical biosensor (2015), Biosens. Bioelectron., 69, 83-94.
[Keighron 2014] Keighron, J.D.; Akesson, S.; Cans, A.S. Coimmobilization of acetylcholinesterase and choline oxidase on gold nanoparticles: stoichiometry, activity, and reaction efficiency (2014), Langmuir, 30, 11348-11355.
[Sigolaeva 2014] Sigolaeva, L.V.; Guenther, U.; Pergushov, D.V.; Gladyr, S.Y.; Kurochkin, I.N.; Schacher, F.H. Sequential pH-dependent adsorption of ionic amphiphilic diblock copolymer micelles and choline oxidase onto conductive substrates: toward the design of biosensors (2014), Macromol. Biosci., 14, 1039-1051.
[Gadda 2017] Gadda, G.; Yuan, H. Substitutions of S101 decrease proton and hydride transfers in the oxidation of betaine aldehyde by choline oxidase (2017), Arch. Biochem. Biophys., 634, 76-82 .
[Li 2020] Li, Y.; Ma, Y.; Li, P.; Zhang, X.; Ribitsch, D.; Alcalde, M.; Hollmann, F.; Wang, Y. Enantioselective sulfoxidation of thioanisole by cascading a choline oxidase and a peroxygenase in the presence of natural deep eutectic solvents (2020), ChemPlusChem, 85, 254-257 .
[Magar 2017] Magar, H.; Ghica, M.; Abbas, M.; Brett, C. Highly sensitive choline oxidase enzyme inhibition biosensor for lead ions based on multiwalled carbon nanotube modified glassy carbon electrodes (2017), Electroanalysis, 29, 1741-1748 .
[BRENDA reference 762965] BRENDA reference 762965 
[Nikzad 2018] Nikzad, N.; Karami, Z. Label-free colorimetric sensor for sensitive detection of choline based on DNAzyme-choline oxidase coupling (2018), Int. J. Biol. Macromol., 115, 1241-1248 .